Regulon: T-box(Val) regulon
Species: Clostridium butyricum 5521
Database: RegPrecise 3
Biological process: Amino acid metabolism
Effector: Val-tRNA
Regulator family: RF00230
Regulog: T-box(Val) - Clostridiaceae
Regulator type: RNA regulatory element
Size: 1 genes in 1 operons
Method: comparative genomics reconstruction; positions are relative to the first gene's start codon

Regulated operons:
- valS. Element: TAAAAGCAATGATAA... at -443 (score 107.3). Genes: valS (CBY_0347): Valyl-tRNA synthetase (EC 6.1.1.9).
